glyceollin
Homo sapiens, Comparative Toxicogenomics Database, MeSH C017343

Glyceollin binds to protein:
- ESR1 (PMID 19797619)

Glyceollin results in increased expression of mRNA:
- NGFR (PMID 19797619)

Interactions in context:
- glyceollin inhibits the reaction [Estradiol results in increased expression of CXCL12 mRNA] (PMID 19797619)
- glyceollin inhibits the reaction [Estrogens results in increased expression of CXCL12 mRNA] (PMID 19797619)
- [Tamoxifen co-treated with glyceollin] results in decreased expression of CXCL12 mRNA (PMID 19797619)
- glyceollin inhibits the reaction [Estradiol binds to ESR1 protein] (PMID 19797619)
- glyceollin inhibits the reaction [Estradiol results in increased expression of PGR mRNA] (PMID 19797619)
- glyceollin inhibits the reaction [Estrogens results in increased expression of PGR mRNA] (PMID 19797619)
- [Tamoxifen co-treated with glyceollin] results in decreased expression of PGR mRNA (PMID 19797619)

Effects on cell and tissue processes:
- glyceollin results in decreased cell population proliferation, in MCF-7 Cells (PMID 21513275)
- glyceollin results in decreased cell population proliferation, in Breast, Cell Line, Tumor (PMID 21513275)
- glyceollin results in decreased cell population proliferation, in Ovary, Cell Line, Tumor (PMID 21513275)
- glyceollin results in decreased cell population proliferation, in Prostate, Cell Line, Tumor (PMID 21513275)
